NUP210: pathway-derived functional interactions
Reactome functional interaction network. Organism: Homo sapiens.

NUP210 acts on [activation, catalysis, same complex, shared input] KPNB1, RAN.
NUP210 acts on [activation, catalysis, same reaction] KPNA2.
NUP210 acts on [activation, catalysis] HDAC4, KPNA1, MDM2.
NUP210 acts on [activation, same complex, shared input] ALYREF, CASC3, EIF4A3, MAGOH, MAGOHB, NCBP1, NCBP2, NXF1, NXF2, NXT1, POLDIP3, RBM8A, RNPS1, SRRM1, UPF3B, XPO1.
NUP210 acts on [activation, shared input] CDC40, CHTOP, DHX38, SARNP, SLU7, SRSF1, SRSF11, SRSF2, SRSF3, SRSF4, SRSF5, SRSF6, SRSF7, SRSF9, THOC1, THOC2, THOC3, THOC5, THOC6, THOC7, U2AF1, U2AF1L4, U2AF2, ZC3H11A.
NUP210 acts on [activation] CPSF1, CPSF2, CPSF3, CPSF4, DDX20, EIF4E, FIP1L1, GEMIN2, GEMIN4, GEMIN5, GEMIN6, GEMIN7, GEMIN8, HDAC1, MGC16025, NUTF2, PHAX, SLBP, SMN1, SNRPB, SNRPD1, SNRPD2, SNRPD3, SNRPE, SNRPF, SNRPG, SNUPN, SYMPK, WDR33.
NUP210 acts on [catalysis, same complex, same reaction, shared input] SUMO1.
NUP210 acts on [catalysis, same complex, shared input] RANBP2, UBE2I.
NUP210 acts on [catalysis] AGO2, AURKB, BIRC5, CDCA8, GCK, GCKR, HIKESHI, HNRNPC, HSPA1B, INCENP, IPO8, KPNA3, KPNA4, KPNA5, KPNA7, PML, SP100, SUMO2, SUMO3, TOP2A, XPOT.
NUP210 inhibits (-) [inhibition] IRF3, IRF7.
NUP210 is acted on by [catalysis] CCNB1, CCNB2, CDK1, NEK6, NEK9.
NUP210 is functionally linked, without direction, to [same complex, shared input] AAAS, BANF1, HMGA1, NDC1, NPM1, NUP107, NUP133, NUP153, NUP155, NUP160, NUP188, NUP205, NUP214, NUP35, NUP37, NUP42, NUP43, NUP50, NUP54, NUP58, NUP62, NUP85, NUP88, NUP93, NUP98, POM121, POM121C, PSIP1, RAE1, RANGAP1, SEC13, SEH1L, TPR.
NUP210 is functionally linked, without direction, to [same complex] PP7052.
NUP210 is functionally linked, without direction, to [same reaction] GLE1, PIAS3.
NUP210 is functionally linked, without direction, to [shared input] DYNC1H1, DYNC1I1, DYNC1I2, DYNC1LI1, DYNC1LI2, DYNLL1, DYNLL2.
NUP210 is inhibited by (-) [inhibition] ISG15.